Reaction: hydrogencarbonate + pyruvate + ATP = H(+) + ADP + oxaloacetate + phosphate
Mass and charge balanced.
Compounds:
- hydrogencarbonate (MNXM1094693; chebi:17544), CHO3, charge -1, SMILES [H]OC(=O)[O-]
- pyruvate (MNXM23; chebi:15361), C3H3O3, charge -1, SMILES CC(=O)C(=O)[O-]
- ATP (MNXM3; chebi:30616), C10H12N5O13P3, charge -4, SMILES NC1=NC=NC2=C1N=CN2[C@@H]1O[C@H](COP(=O)([O-])OP(=O)([O-])OP(=O)([O-])[O-])[C@@H](O)[C@H]1O
- H(+) (MNXM1; mnx:PROTON), H, charge 1, SMILES [H+]
- ADP (MNXM40333; chebi:456216), C10H12N5O10P2, charge -3, SMILES NC1=NC=NC2=C1N=CN2[C@@H]1O[C@H](COP(=O)([O-])OP(=O)([O-])[O-])[C@@H](O)[C@H]1O
- oxaloacetate (MNXM46; chebi:16452), C4H2O5, charge -2, SMILES O=C([O-])CC(=O)C(=O)[O-]
- phosphate (MNXM9; chebi:43474), HO4P, charge -2, SMILES [H]OP(=O)([O-])[O-]

The same reaction in each source database:
- BiGG: ADP C10H12N5O10P2 + H+ + Oxaloacetate + Phosphate = ATP C10H12N5O13P3 + Bicarbonate + Pyruvate
- KEGG: ATP + Pyruvate + HCO3- <=> ADP + Orthophosphate + Oxaloacetate
- MetaCyc: pyruvate + hydrogen carbonate + ATP => H+ + oxaloacetate + ADP + phosphate
- Rhea: hydrogencarbonate + pyruvate + ATP = oxaloacetate + ADP + phosphate + H(+)
- SABIO-RK: Pyruvate + ATP + Hydrogencarbonate = ADP + Phosphate + Oxaloacetate
- ModelSEED: ATP + Pyruvate + H2CO3 = ADP + Phosphate + Oxaloacetate + H+
- VMH: ATP + Pyruvate + Bicarbonate => h + ADP + hydrogenphosphate + Oxaloacetate
- VMH: Pyruvate + ATP + Bicarbonate => h + ADP + hydrogenphosphate + Oxaloacetate

Names: Pyruvate carboxylase; pyruvate:carbon-dioxide ligase (ADP-forming); Pyruvate:carbon-dioxide ligase (ADP-forming); Pyruvic carboxylase; R00344; pyruvate carboxylase; pyruvic carboxylase; PYRUVATE-CARBOXYLASE-RXN.d
EC numbers: 6.4.1.1 (pyruvate carboxylase)
Source identifiers: BiGG PC, BiGG PCm, BiGG PYC_h, KEGG R00344, MetaCyc PYRUVATE-CARBOXYLASE-RXN, Rhea 20844, SABIO-RK 105, ModelSEED rxn00250, ModelSEED rxn28116, VMH PC, VMH PCm
MetaNetX MNXR102391
